MNXR172670: D-xylose 1-dehydrogenase (NADP(+), D-xylono-1,5-lactone-forming)

Reaction: L-arabinono-1,4-lactone (MNXM1674) + H(+) (MNXM1) + NADPH (MNXM738702) = NADP(+) (MNXM5) + aldehydo-L-arabinose (MNXM734859)
Mass and charge balanced.
Compounds:
- L-arabinono-1,4-lactone (MNXM1674; chebi:17100), C5H8O5, charge 0, SMILES O=C1O[C@@H](CO)[C@H](O)[C@H]1O
- H(+) (MNXM1; mnx:PROTON), H, charge 1, SMILES [H+]
- NADPH (MNXM738702; chebi:57783), C21H26N7O17P3, charge -4, SMILES NC(=O)C1=CN([C@@H]2O[C@H](COP(=O)([O-])OP(=O)([O-])OC[C@H]3O[C@@H](N4C=NC5=C4N=CN=C5N)[C@H](OP(=O)([O-])[O-])[C@@H]3O)[C@@H](O)[C@H]2O)C=CC1
- NADP(+) (MNXM5; chebi:58349), C21H25N7O17P3, charge -3, SMILES NC(=O)C1=CC=C[N+]([C@@H]2O[C@H](COP(=O)([O-])OP(=O)([O-])OC[C@H]3O[C@@H](N4C=NC5=C4N=CN=C5N)[C@H](OP(=O)([O-])[O-])[C@@H]3O)[C@@H](O)[C@H]2O)=C1
- aldehydo-L-arabinose (MNXM734859; chebi:6182), C5H10O5, charge 0, SMILES O=C[C@H](O)[C@@H](O)[C@@H](O)CO
EC numbers: 1.1.1.179 (D-xylose 1-dehydrogenase (NADP(+), D-xylono-1,5-lactone-forming)); 1.1.1.376 (L-arabinose 1-dehydrogenase [NAD(P)(+)])

The same reaction in each source database:
- SABIO-RK 14861: NADP+ + L-Arabinose = H+ + NADPH + L-Arabinono-1,4-lactone
